Relations of Homo sapiens REXO1L1P in Comparative Toxicogenomics Database, through Pathway Commons

REXO1L1P is affected by (+)-catechin [PMID 24763279]; Resveratrol [PMID 23557933]; Zinc deficiency [PMID 19071009]; cadmium atom [PMID 24376830]; caffeine [PMID 35688186]; propanal [PMID 26079696].